Low conductance mechanosensitive channel YnaI (ynaI, b1330, UniProt P0AEB5)

Organism: Escherichia coli K-12 MG1655
General function: transmembrane transport
Specific function: Mechanosensitive channel that protects cells against hypoosmotic stress when highly overexpressed.

Gene Ontology:
Function: integral component of membrane; ion transport; plasma membrane; transmembrane transport